MNXR187078: reaction in the MetaNetX namespace

Reaction: a reduced two electron carrier + O2 + ferroheme o = ferroheme i + Acceptor + H2O
Not balanced or not checked.

The same reaction in each source database:
- ModelSEED rxn46790: O2 + Donor-H2 + ferroheme o = H2O + Acceptor + ferroheme i
